EC 1.13.11.39: biphenyl-2,3-diol 1,2-dioxygenase (BRENDA) (part 4 of 4)

Protein in Burkholderia sp.: LB400 [Davis 2003]
Substrates and products in Burkholderia sp.: 2,3-dihydroxybiphenyl + O2 -> 2-hydroxy-6-oxo-6-phenylhexa-2,4-dienoate + H2O [Davis 2003]
Metals and ions in Burkholderia sp.: Iron (ferrous enzyme) [Davis 2003]
Crystal structure in Burkholderia sp.: crystals diffract to 1.9 A reslution [Davis 2003]
Purification in Burkholderia sp.: anion-exchange, gel filtration [Davis 2003]
Names used in Burkholderia sp.: DHBD [Davis 2003]

Protein in Ralstonia sp. SBUG 290: studied in [Wesche 2005]
Substrates and products in Ralstonia sp. SBUG 290: 2,3-dihydroxybiphenyl + O2 -> 2-hydroxy-6-oxo-6-phenylhexa-2,4-dienoate + H2O [Wesche 2005]; 3-methylcatechol + O2 -> 2-hydroxy-6-oxohepta-2,4-dienoate [Wesche 2005]; 4-methylcatechol + O2 -> 2-hydroxy-4-methyl-6-oxohexa-2,4-dienoate [Wesche 2005]; catechol + O2 -> ? [Wesche 2005]; no substrate specificity for 3,4-dihydroxybiphenyl, 2,3 dihydroxydibenzofuran, 3-chlorocatechol, 4-chlorocatechol, and pyrogallol [Wesche 2005]

Protein in Rhodococcus pyridinivorans R04: bphC2 (Q6QF56), bphC1 (Q6QF57) (bphC1 (Q6QF57): fragment) [Yang 2008]
Substrates and products in Rhodococcus pyridinivorans R04: 2,3-dihydroxybiphenyl + O2 -> 2-hydroxy-6-oxo-6-phenylhexa-2,4-dienoate [Yang 2008]; 3-chlorocatechol + O2 -> ? [Yang 2008]; 3-methylcatechol + O2 -> 2-hydroxy-6-oxohepta-2,4-dienoate [Yang 2008]; 4-methylcatechol + O2 -> ? [Yang 2008]; catechol + O2 -> 2-hydroxymuconate semialdehyde [Yang 2008]

Protein in Pseudomonas sp. SA-6: studied in [Adebusoye 2008]
Substrates and products in Pseudomonas sp. SA-6: biphenyl-2,3-diol + O2 -> 2-hydroxy-6-oxo-6-phenylhexa-2,4-dienoate + H2O (enzyme activity is constitutive) [Adebusoye 2008]
Specific activity in Pseudomonas sp. SA-6: 0.25 µmol/min/mg [Adebusoye 2008]
Expression in Pseudomonas sp. SA-6: constitutively expressed [Adebusoye 2008]
Names used in Pseudomonas sp. SA-6: 2,3-dihydroxybiphenyl-1,2-dioxygenase [Adebusoye 2008]; 2,3DHBD [Adebusoye 2008]

Protein in Ralstonia sp. SA-4: studied in [Adebusoye 2008]
Substrates and products in Ralstonia sp. SA-4: biphenyl-2,3-diol + O2 -> 2-hydroxy-6-oxo-6-phenylhexa-2,4-dienoate + H2O (enzyme activity is constitutive) [Adebusoye 2008]
Specific activity in Ralstonia sp. SA-4: 0.1 µmol/min/mg [Adebusoye 2008]
Expression in Ralstonia sp. SA-4: constitutively expressed [Adebusoye 2008]
Names used in Ralstonia sp. SA-4: 2,3-dihydroxybiphenyl-1,2-dioxygenase [Adebusoye 2008]; 2,3DHBD [Adebusoye 2008]

Protein in Achromobacter sp. BP3: B3VTK1, B3VTL5 (isolated from petroleum-contaminated soil, gene bphC3; B3VTK1: BphC1; isolated from petroleum-contaminated soil, gene bphC1; B3VTL5: BphC2; isolated from petroleum-contaminated soil, gene bphC2) [Cao 2013]
Natural substrates and products in Achromobacter sp. BP3: biphenyl-2,3-diol + O2 -> 2-hydroxy-6-oxo-6-phenylhexa-2,4-dienoate [Cao 2013]
Substrates and products in Achromobacter sp. BP3: 3-methylcatechol + O2 -> ? [Cao 2013]; 4-methylcatechol + O2 -> ? [Cao 2013]; biphenyl-2,3-diol + O2 -> 2-hydroxy-6-oxo-6-phenylhexa-2,4-dienoate (highly preferred substrate) [Cao 2013]; catechol + O2 -> cis,cis-muconate [Cao 2013]

Protein in Achromobacter piechaudii / Pseudomonas plecoglossicida: strain isolated from soils exposed to heat transfer fluid of thermo-solar plants or from rhizospheric soils of plants growing near a thermo-solar plant [Blanco-Moreno 2017]
Substrates and products in Achromobacter piechaudii / Pseudomonas plecoglossicida: 2,3-dihydroxybiphenyl + O2 -> 2-hydroxy-6-oxo-6-phenylhexa-2,4-dienoate [Blanco-Moreno 2017]
Function in Achromobacter piechaudii / Pseudomonas plecoglossicida: physiological function (the strain is able to consume diphenyl ether and biphenyl from heat transfer fluid of thermo-solar plants (about 90% of total heat transfer fluid consumed after 1 day). The strain almost completely degrades 2,000 ppm heat transfer fluid after 5-day culture, and tolerates and grows in the presence of 150,000 ppm heat transfer fluid. When either biphenyl or diphenyl ether is used as sole carbon source, degradation is also effective) [Blanco-Moreno 2017]
Application in Achromobacter piechaudii / Pseudomonas plecoglossicida: degradation (the strain is able to consume diphenyl ether and biphenyl from heat transfer fluid of thermo-solar plants (about 90% of total heat transfer fluid consumed after 1 day). The strain almost completely degrades 2,000 ppm heat transfer fluid after 5-day culture, and tolerates and grows in the presence of 150,000 ppm heat transfer fluid. When either biphenyl or diphenyl ether is used as sole carbon source, degradation is also effective) [Blanco-Moreno 2017]
Names used in Achromobacter piechaudii / Pseudomonas plecoglossicida: 2,3-dihydroxybiphenyl dioxygenase [Blanco-Moreno 2017]; BphC [Blanco-Moreno 2017]

Protein in Pseudomonas putida PpG7: studied in [Khan 1996]
Natural substrates and products in Pseudomonas putida PpG7: biphenyl-2,3-diol + O2 -> 2-hydroxy-6-oxo-6-phenylhexa-2,4-dienoate + H2O [Khan 1996]
Substrates and products in Pseudomonas putida PpG7: 3-methylcatechol + O2 -> 2-hydroxy-6-oxohepta-2,4-dienoate [Khan 1996]; catechol + O2 -> ? [Khan 1996]; 3,4-dihydroxybiphenyl is no substrate [Khan 1996]

Protein in Mycobacterium tuberculosis variant bovis: studied in [Anderton 2006]
Substrates and products in Mycobacterium tuberculosis variant bovis: biphenyl-2,3-diol + O2 -> 2-hydroxy-6-oxo-6-phenylhexa-2,4-dienoate + H2O [Anderton 2006]
Inhibitors (-) in Mycobacterium tuberculosis variant bovis: 3-chlorocatechol (a suicide inhibitor of BphC that oxidizes the active site Fe(II)) [Anderton 2006]
Names used in Mycobacterium tuberculosis variant bovis: 2,3-dihydroxybiphenyl 1,2-dioxygenase [Anderton 2006]; bphC5 [Anderton 2006]

Protein in Delftia acidovorans SMN4: Q8KRD4 [Lee 2016]
Natural substrates and products in Delftia acidovorans SMN4: biphenyl-2,3-diol + O2 -> 2-hydroxy-6-oxo-6-phenylhexa-2,4-dienoate [Lee 2016]
Substrates and products in Delftia acidovorans SMN4: 3-methylcatechol + O2 -> 2-hydroxy-6-oxohepta-2,4-dienoate [Lee 2016]; catechol + O2 -> 2-hydroxymuconate semialdehyde [Lee 2016]; 4-methylcatechol is a poor substrate for the enzyme [Lee 2016]

Protein in Pseudomonas sp. CB406: studied in [Lloyd-Jones 1995]
Natural substrates and products in Pseudomonas sp. CB406: biphenyl-2,3-diol + O2 -> 2-hydroxy-6-oxo-6-phenylhexa-2,4-dienoate + H2O (aerobic catabolism of virtually all aromatic growth substrates) [Lloyd-Jones 1995]
Substrates and products in Pseudomonas sp. CB406: biphenyl-2,3-diol + O2 -> 2-hydroxy-6-oxo-6-phenylhexa-2,4-dienoate + H2O [Lloyd-Jones 1995]; strain CB406, 3,4-dihydroxybiphenyl is no substrate [Lloyd-Jones 1995]

Protein in Pseudomonas oleovorans KF714 / Pseudomonas sp. IC: studied in [Khan 1996]
Natural substrates and products in Pseudomonas oleovorans KF714 / Pseudomonas sp. IC: biphenyl-2,3-diol + O2 -> 2-hydroxy-6-oxo-6-phenylhexa-2,4-dienoate + H2O [Khan 1996]
Substrates and products in Pseudomonas oleovorans KF714 / Pseudomonas sp. IC: 3-methylcatechol + O2 -> 2-hydroxy-6-oxohepta-2,4-dienoate [Khan 1996]; catechol + O2 -> ? [Khan 1996]

Protein in Pseudomonas putida KT 2442: studied in [Imbeault 2000, Vaillancourt 2002]
Natural substrates and products in Pseudomonas putida KT 2442: biphenyl-2,3-diol + O2 -> 2-hydroxy-6-oxo-6-phenylhexa-2,4-dienoate + H2O [Imbeault 2000, Vaillancourt 2002]
Substrates and products in Pseudomonas putida KT 2442: 3-methylcatechol + O2 -> 2-hydroxy-6-oxohepta-2,4-dienoate [Vaillancourt 2002]; catechol + O2 -> ? [Vaillancourt 2002]

Protein in Comamonas sp. SMN4: SMN4 [Lee 2003]
Substrates and products in Comamonas sp. SMN4: 2,3-dihydroxybiphenyl + O2 -> 2-hydroxy-6-oxo-6-phenylhexa-2,4-dienoate + H2O [Lee 2003]; 3-methylcatechol + O2 -> ? [Lee 2003]

Protein in Pseudomonas sp. KKS102: bphC (P17297) [Wang 2019]
Metals and ions in Pseudomonas sp. KKS102: Iron (a quintet state of the 2,3-dihydroxybiphenyl-iron-dioxygen group adducts is the reactive state with a substrate character. The HOO radical species is the reactive oxygen species responsible for the subsequent attack of 2,3-dihydroxybiphenyl) [Wang 2019]
Function in Pseudomonas sp. KKS102: metabolism (tThe HOO radical species is the reactive oxygen species responsible for the attack of 2,3-dihydroxybiphenyl. The first step in proton-coupled electron transfer is the rate-determining step with a potential energy barrier of 17.2 kcal/mol, close to the experimental value of 14.7 kcal/mol. Residue His194 acts as an acid-base catalyst to deprotonate the hydroxyl group of 2,3-dihydroxybiphenyl at an early stage, then stabilizes the negative charge on the dioxygen group, and finally promotes the semialdehyde product formation as a proton donor) [Wang 2019]

Protein in Rhodococcus erythropolis / Rhodococcus erythropolis TA421: studied in [Hauschild 1996]
Natural substrates and products in Rhodococcus erythropolis / Rhodococcus erythropolis TA421: biphenyl-2,3-diol + O2 -> 2-hydroxy-6-oxo-6-phenylhexa-2,4-dienoate + H2O [Hauschild 1996]

Protein in Acinetobacter sp. / Cupriavidus necator: studied in [Khan 1997]
Natural substrates and products in Acinetobacter sp. / Cupriavidus necator: biphenyl-2,3-diol + O2 -> 2-hydroxy-6-oxo-6-phenylhexa-2,4-dienoate + H2O [Khan 1997]

Protein in Burkholderia sp. LB400: LB400 [Davis 2003]
Substrates and products in Burkholderia sp. LB400: 2,3-dihydroxybiphenyl + O2 -> 2-hydroxy-6-oxo-6-phenylhexa-2,4-dienoate + H2O [Davis 2003]

Protein in Pseudomonas resinovorans CA10: studied in [Iwata 2003]
Substrates and products in Pseudomonas resinovorans CA10: 2'-aminobiphenyl-2,3-diol + O2 -> (2E,4E)-6-(2-aminophenyl)-2-hydroxy-6-oxohexa-2,4-dienoate + H+ [Iwata 2003]

Protein in Dehalobacter sp. / Dehalococcoides sp. / Dehalogenimonas sp.: studied in [Cao 2022]
Variants in Dehalobacter sp. / Dehalococcoides sp. / Dehalogenimonas sp.: environmental protection (bacteria containing the genes encoding for biphenyl 2,3-dioxygenase (bphA) or 2,3-dihydroxybiphenyl 1,2-dioxygenase (bphC) are detected in 29 of the 32 samples of Dehalobacter, Dehalogenimonas and Dehalococcoides from bioretention cell media as well as surface stormwater sediment samples from seven urban areas. In some samples, both the putative OHR and functional genes encoding enzymes for biphenyl degradation are found, indicating the potential of the cooccurrence of simultaneous aerobic and anaerobic polychlorinated biphenyls respiration) [Cao 2022]

References:
[Lloyd-Jones 1995] Lloyd-Jones, G.; Ogden, R.C.; Williams, P.A. Inactivation of 2,3-dihydroxybiphenyl 1,2-dioxygenase from Pseudomonas sp. strain CB406 by 3,4-dihydroxybiphenyl (4-phenylcatechol) (1995), Biodegradation, 6, 11-17.
[Hauschild 1996] Hauschild, J.E.; Masai, E.; Sugiyama, K.; Hatta, T.; Kimbara, K.; Fukuda, M.; Yano, K. Identification of an alternative 2,3-dihydroxybiphenyl 1,2-dioxygenase in Rhodococcus sp. strain RHA1 and cloning of the gene (1996), Appl. Environ. Microbiol., 62, 2940-2946.
[Khan 1996] Khan, A.A.; Wang, R.F.; Nawaz, M.S.; Cao, W.W.; Cerniglia, C.E. Purification of 2,3-dihydroxybiphenyl 1,2-dioxygenase from Pseudomonas putida OU83 and characterization of the gene (bphC) (1996), Appl. Environ. Microbiol., 62, 1825-1830.
[Khan 1997] Khan, A.A.; Nawaz, M.S.; Cerniglia, C.E. Rapid purification of an active recombinant His-tagged 2,3-dihydroxybiphenyl 1,2-dioxygenase from Pseudomonas putida OU83 (1997), FEMS Microbiol. Lett., 152, 23-29.
[Imbeault 2000] Imbeault, N.Y.; Powlowski, J.B.; Colbert, C.L.; Bolin, J.T.; Eltis, L.D. Steady-state kinetic characterization and crystallization of a polychlorinated biphenyl-transforming dioxygenase (2000), J. Biol. Chem., 275, 12430-12437.
[Vaillancourt 2002] Vaillancourt, F.H.; Labbe, G.; Drouin, N.M.; Fortin, P.D.; Eltis, L.D. The mechanism-based inactivation of 2,3-dihydroxybiphenyl 1,2-dioxygenase by catecholic substrates (2002), J. Biol. Chem., 277, 2019-2027.
[Davis 2003] Davis, M.I.; Wasinger, E.C.; Decker, A.; Pau, M.Y.M.; Vaillancourt, F.H.; Bolin, J.T.; Eltis, L.D.; Hedman, B.; Hodgson, K.O.; Solomon, E.I. Spectroscopic and Electronic structure studies of 2,3-dihydroxybiphenyl 1,2-dioxygenase: O2 reactivity of the non-heme ferrous site in extradiol dioxygenases (2003), J. Am. Chem. Soc., 125, 11214-11227.
[Lee 2003] Lee, N.; Lee, J.M.; Min, K.H.; Kwon, D.Y. Purification and characterization of 2,3-dihydroxybiphenyl 1,2-dioxygenase from Comamonas sp. SMN4 (2003), J. Microbiol. Biotechnol., 13, 487-494.
[Wesche 2005] Wesche, J.; Hammer, E.; Becher, D.; Burchhardt, G.; Schauer, F. The bphC gene-encoded 2,3-dihydroxybiphenyl-1,2-dioxygenase is involved in complete degradation of dibenzofuran by the biphenyl-degrading bacterium Ralstonia sp. SBUG 290 (2005), J. Appl. Microbiol., 98, 635-645.
[Anderton 2006] Anderton, M.C.; Bhakta, S.; Besra, G.S.; Jeavons, P.; Eltis, L.D.; Sim, E. Characterization of the putative operon containing arylamine N-acetyltransferase (nat) in Mycobacterium bovis BCG (2006), Mol. Microbiol., 59, 181-192.
[Yang 2008] Yang, X.; Xie, F.; Zhang, G.; Shi, Y.; Qian, S. Purification, characterization, and substrate specificity of two 2,3-dihydroxybiphenyl 1,2-dioxygenase from Rhodococcus sp. R04, showing their distinct stability at various temperature (2008), Biochimie, 90, 1530-1538.
[Adebusoye 2008] Adebusoye, S.A.; Picardal, F.W.; Ilori, M.O.; Amund, O.O. Evidence of aerobic utilization of di-ortho-substituted trichlorobiphenyls as growth substrates by Pseudomonas sp. SA-6 and Ralstonia sp. SA-4 (2008), Environ. Microbiol., 10, 1165-1174.
[Iwata 2003] Iwata, K.; Nojiri, H.; Shimizu, K.; Yoshida, T.; Habe, H.; Omori, T. Expression, purification, and characterization of 2'-aminobiphenyl-2,3-diol 1,2-dioxygenase from carbazole-degrader Pseudomonas resinovorans strain CA10 (2003), Biosci. Biotechnol. Biochem., 67, 300-7.
[Cao 2013] Cao, L.; Gao, Y.; Wu, G.; Li, M.; Xu, J.; He, J.; Li, S.; Hong, Q. Cloning of three 2,3-dihydroxybiphenyl-1,2-dioxygenase genes from Achromobacter sp. BP3 and the analysis of their roles in the biodegradation of biphenyl (2013), J. Hazard. Mater., 261, 246-252.
[Lee 2016] Lee, N.; Kwon, D.Y. Characteristics of a recombinant 2,3-dihydroxybiphenyl 1,2-dioxygenase from Comamonas sp. expressed in Escherichia coli (2016), Indian J. Microbiol., 56, 467-475 .
[Cao 2022] Cao, S.; Davis, A.; Kjellerup, B.V. Presence of bacteria capable of PCB biotransformation in stormwater bioretention cells (2022), FEMS Microbiol. Ecol., 97, fiab159 .
[Wang 2019] Wang, J.; Chen, J.; Tang, X.; Li, Y.; Zhang, R.; Zhu, L.; Sun, Y.; Zhang, Q.; Wang, W. Catalytic mechanism for 2,3-dihydroxybiphenyl ring cleavage by nonheme extradiol dioxygenases BphC Insights from QM/MM analysis (2019), J. Phys. Chem. B, 123, 2244-2253 .
[Blanco-Moreno 2017] Blanco-Moreno, R.; Saez, L.P.; Luque-Almagro, V.M.; Roldan, M.D.; Moreno-Vivian, C. Isolation of bacterial strains able to degrade biphenyl, diphenyl ether and the heat transfer fluid used in thermo-solar plants (2017), New Biotechnol., 35, 35-41 .